Calcium/calmodulin-dependent protein kinase type II beta chain (gene CAMK2B, UniProt Q3MHJ9, BMDBP01213)

Organism: Bos taurus
Type: enzyme
EC: 2.7.11.17
General function: Involved in ATP binding
Specific function: Calcium/calmodulin-dependent protein kinase that functions autonomously after Ca(2+)/calmodulin-binding and autophosphorylation, and is involved in dendritic spine and synapse formation, neuronal plasticity and regulation of sarcoplasmic reticulum Ca(2+) transport in skeletal muscle. In neurons, plays an essential structural role in the reorganization of the actin cytoskeleton during plasticity by binding and bundling actin filaments in a kinase-independent manner. This structural function is required for correct targeting of CaMK2A, which acts downstream of NMDAR to promote dendritic spine and synapse formation and maintain synaptic plasticity which enables long-term potentiation (LTP) and hippocampus-dependent learning. In developing hippocampal neurons, promotes arborization of the dendritic tree and in mature neurons, promotes dendritic remodeling. Also regulates the migration of developing neurons. Participates in the modulation of skeletal muscle function in response to exercise. In slow-twitch muscles, is involved in regulation of sarcoplasmic reticulum (SR) Ca(2+) transport and in fast-twitch muscle participates in the control of Ca(2+) release from the SR through phosphorylation of triadin, a ryanodine receptor-coupling factor, and phospholamban (PLN/PLB), an endogenous inhibitor of SERCA2A/ATP2A2.

Associated metabolites:
ADP